2-cyano-3,12-dioxooleana-1,9(11)-dien-28-oic acid methyl amide
Mus musculus, Comparative Toxicogenomics Database, MeSH C530803

2-cyano-3,12-dioxooleana-1,9(11)-dien-28-oic acid methyl amide results in increased expression of protein:
- Hmox1 (PMID 17363558)
